One lipid class (a kind of alpha-L-fucosyl-(1->2)-beta-D-galactosyl-(1->3)-N-acetyl-beta-D-galactosaminyl-(1->4)-[alpha-N-acetylneuraminosyl-(2->8)-alpha-N-acetylneuraminosyl-(2->3)]-beta-D-galactosyl-(1->4)-beta-D-glucosyl-(11')-ceramide), from SwissLipids.
SMILES: [C@@]1(O[C@]([C@@H]([C@H](C1)O)NC(C)=O)([C@@H]([C@@H](CO)O)O)[H])(C([O-])=O)O[C@@H]([C@H]([C@@]2(O[C@](C[C@H](O)[C@H]2NC(=O)C)(C([O-])=O)O[C@H]3[C@H]([C@H](O[C@H]([C@@H]3O)O[C@@H]4[C@H](O[C@H]([C@@H]([C@H]4O)O)OC[C@@H]([C@@H](CCCCCCCCCCCCCCCCC)O)NC(=O)*)CO)CO)O[C@H]5[C@@H]([C@H]([C@H]([C@H](O5)CO)O)O[C@@H]6O[C@@H]([C@@H]([C@@H]([C@H]6O[C@@H]7O[C@H]([C@H]([C@H]([C@@H]7O)O)O)C)O)O)CO)NC(C)=O)[H])O)CO

The entry described above is Ganglioside Fuc-GD1b(d20:0).